Reaction: 1-Docosatetraenoyglycerophosphoethanolamine (22:4, Delta 7, 10, 13, 16) [side 1] = 1-Docosatetraenoyglycerophosphoethanolamine (22:4, Delta 7, 10, 13, 16) [side 2]
Mass and charge balanced. Transport between compartments.

The same reaction in each source database:
- BiGG: 1-Docosatetraenoyglycerophosphoethanolamine (22:4, Delta 7, 10, 13, 16) [model boundary] = 1-Docosatetraenoyglycerophosphoethanolamine (22:4, Delta 7, 10, 13, 16) [extracellular]
- BiGG: 1-Docosatetraenoyglycerophosphoethanolamine (22:4, Delta 7, 10, 13, 16) [cytosol] = 1-Docosatetraenoyglycerophosphoethanolamine (22:4, Delta 7, 10, 13, 16) [extracellular]

Names: Exchange of 1-Docosatetraenoyglycerophosphoethanolamine (22:4, Delta 7, 10, 13, 16); Transport of 1-Docosatetraenoyglycerophosphoethanolamine (22:4, Delta 7, 10, 13, 16)

Source identifiers: BiGG EX_pe224_hs_e, BiGG PE224_HSte
MetaNetX MNXR157000
